Ortholog: matrix metalloproteinase-19 (RASI)
KEGG ortholog K07998
Symbol: MMP19, MMP18
EC: 3.4.24.-

Diseases:
- Cavitary optic disc anomalies (H02270)

Functional classification:
- KEGG Orthology (KO) > Brite Hierarchies > Protein families: metabolism > Peptidases and inhibitors
- Peptidases and inhibitors > Metallo peptidases > Family M10

Genes in model organisms:
- Homo sapiens (human): MMP19
- Mus musculus (house mouse): Mmp19
- Rattus norvegicus (rat): Mmp19
- Danio rerio (zebrafish): mmp19

References:
- Fanjul-Fernandez M et al. Matrix metalloproteinases: evolution, gene regulation and functional analysis in mouse models. Biochim Biophys Acta 1803:3-19 (2010) doi:10.1016/j.bbamcr.2009.07.004
- Amalinei C et al. Biology of metalloproteinases. Rom J Morphol Embryol 48:323-34 (2007)
- Pendas AM et al. Identification and characterization of a novel human matrix metalloproteinase with unique structural characteristics, chromosomal location, and tissue distribution. J Biol Chem 272:4281-6 (1997) PMID:9020145
